RHEA:71915: tauronorcholate(out) + 2 Na(+)(out) = tauronorcholate(in) + 2 Na(+)(in)

Left side:
- tauronorcholate [tauronorcholate(1−)] (outside): CHEBI:191405; formula C25H42NO7S, charge -1; SMILES C[C@H](CC(=O)NCCS(=O)(=O)[O-])[C@H]1CC[C@H]2[C@@H]3[C@H](O)C[C@@H]4C[C@H](O)CC[C@]4(C)[C@H]3C[C@H](O)[C@]12C
- 2 x Na(+) [sodium(1+)] (outside): CHEBI:29101; formula Na, charge 1; SMILES [Na+]
Right side:
- tauronorcholate [tauronorcholate(1−)] (inside): CHEBI:191405; formula C25H42NO7S, charge -1; SMILES C[C@H](CC(=O)NCCS(=O)(=O)[O-])[C@H]1CC[C@H]2[C@@H]3[C@H](O)C[C@@H]4C[C@H](O)CC[C@]4(C)[C@H]3C[C@H](O)[C@]12C
- 2 x Na(+) [sodium(1+)] (inside): CHEBI:29101; formula Na, charge 1; SMILES [Na+]
Reaction SMILES (left to right): [H][C@@]12C[C@H](O)CC[C@]1(C)[C@@]1([H])C[C@H](O)[C@@]3(C)[C@@]([H])(CC[C@]3([H])[C@H](C)CC(=O)NCCS(=O)(=O)[O-])[C@]1([H])[C@H](O)C2.[Na+].[Na+]>>[H][C@@]12C[C@H](O)CC[C@]1(C)[C@@]1([H])C[C@H](O)[C@@]3(C)[C@@]([H])(CC[C@]3([H])[C@H](C)CC(=O)NCCS(=O)(=O)[O-])[C@]1([H])[C@H](O)C2.[Na+].[Na+]
Status: approved, transport across a membrane, chemically balanced.

Enzymes curated in Swiss-Prot (8 proteins, 5 organisms):
- Oryctolagus cuniculus (Rabbit): SLC10A2, Ileal sodium/bile acid cotransporter (Q28727; experimental; PMID:10484607)
- Cricetulus griseus (Chinese hamster) (Cricetulus barabensis griseus): SLC10A2, Ileal sodium/bile acid cotransporter (Q60414; by similarity)
- Homo sapiens (Human): SLC10A2, Ileal sodium/bile acid cotransporter (Q12908; by similarity); SLC10A1, Hepatic sodium/bile acid cotransporter (Q14973; by similarity)
- Mus musculus (Mouse): Slc10a1, Hepatic sodium/bile acid cotransporter (O08705; by similarity); Slc10a2, Ileal sodium/bile acid cotransporter (P70172; by similarity)
- Rattus norvegicus (Rat): Slc10a1, Hepatic sodium/bile acid cotransporter (P26435; by similarity); Slc10a2, Ileal sodium/bile acid cotransporter (Q62633; by similarity)

Literature: PMID:10484607
